Possible Homo sapiens genes, matched automatically to the figure's text: TGFBR1, TGFBR3, RHO, SMAD2, SMAD3, SMAD4

Caption: TGF-β signaling. TGF-β signaling can be initiated by binding of TGF-β to TGF-β receptor type III (TGFBRIII), which can then assemble with TGF-β receptors types II and I (TGFBRII, TGFBRI) to form an active signaling complex. In the canonical signaling pathway, the active signaling complex phosphorylates the receptor SMADs (SMAD2 and SMAD3), which then associate with SMAD4, translocate to the nucleus and affect gene transcription. In the noncanonical pathway, phosphorylation of the TGF-β receptor complex leads to activation of cytosolic signaling pathways, including MAPK, PI3K/Akt, and Rho GTPases.
Paper: Extracellular matrix as a contextual determinant of transforming growth factor-β signaling in epithelial-mesenchymal transition and in cancer. Magdalena A Cichon, et al. Cell Adh Migr. 2014 Nov-Dec;8(6):588-594. PMC4594483, F2
Pathway figure: TGFB signaling
